Candidate Homo sapiens genes, from OCR of the figure and alias matching: TYRP1

Caption: Tryptophan metabolism. (I) Serotonin pathway: 1: tryptophan hydroxylase, 2: L-aromatic amino acid decarboxylase, and 3: serotonin-N-acetyltransferase and hydroxyindole-O-methyltransferase; (II) kynurenine pathway: 1: tryptophan dioxygenase (TDO) and indoleamine 2,3-dioxygenase (IDO), 2: formamidase, 3: kynurenine aminotransferases (KATs), 4: kynurenine 3-monooxygenase (KMO), 5: kynureninase, 6: kynureninase, 7: 3-hydroxyanthranilic acid oxygenase, and 8: quinolinic acid phosphoribosyltransferase.
Paper: The Genetic Link between Parkinson's Disease and the Kynurenine Pathway Is Still Missing. Nóra Török, et al. Parkinsons Dis. 2015;2015:474135. PMC4346699, F1
Pathway figure: Tryptophan metabolism
